Phase 2 - plateau phase

Organism: Homo sapiens
Source: Reactome R-HSA-5576893; GO: cardiac conduction (GO:0061337)

Phase 2 of the cardiac action potential is the plateau phase which is sustained by a balance of Ca2+ influx through L-type Ca2+ channels (LTCCs) and K+ efflux through the slow delayed rectifier K+ channel 1 (KCNQ1). This phase sustains muscle contraction (Park & Fishman 2011, Grant 2009).
References, PMID: 21357845, 19808464

Parent pathway: Cardiac conduction

Steps (the source gives no order; links and order are inferred where one step's product is used by another):

Reaction 1: Class IV antihypertensives bind LTCC multimer
Reaction: Class IV antihypertensives [extracellular region] + LTCC multimer [plasma membrane] -> Class IV antihypertensives:LTCC multimer [plasma membrane]
L-type calcium channels are responsible for the excitation-contraction coupling of skeletal, smooth and cardiac muscles and for aldosterone secretion in endocrine cells of the adrenal cortex. Class IV agents are L-type calcium channel blockers used in the treatment of hypertension. In cardiac muscle, they decrease conduction through the AV node, and shorten phase 2 (the plateau) of the cardiac action potential. There are three main chemical classes of class IV agents: Dihydropyridines (prototype nifedipine), phenylalkylamines (prototype verapamil) and benzothiazepines (prototype diltiazem). Despite their different structures, they all bind within a single overlapping drug binding region close to the pore and to the proposed activation gate of the channel’s α1 subunit (Striessnig et al. 2015). Dihydropyridines (nifedipine, amlodipine, cilnidipine, clevidipine, felodipine, isradipine, nicardipine, nimodipine, nisoldipine, nitrendipine) all block Ca2+-channels and are usually the first-line therapy in hypertension.
nifedipine is the prototypical dihydropyridine used in the treatment of angina and hypertension (Mueller et al. 1981, Snider et al. 2008). Amlodipine blocks Ca2+-channels in peripheral vascular and coronary smooth muscles, producing marked vasodilation. It has an intrinsically long duration of action (Murdoch & Heel 1991). Cilnidipine is a slow-acting Ca2+ antagonist, blocking L-type and N-type Ca2+ channels. It is used in the treatment of mild to moderate essential hypertension (Lohn et al. 2002, Minami et al. 2000). Clevidipine is a short-acting Ca2+-blocking agent given intravenously which is highly selective for vascular, as opposed to myocardial smooth muscle and, therefore, has little or no effect on myocardial contractility or cardiac conduction. It reduces mean arterial blood pressure by decreasing systemic vascular resistance (Prlesi & Cheng-Lai 2009). Felodipine is a vascualr smooth muscle-selective Ca2+-channel blocker used in the treatment of moderate to severe hypertension (Muir & Wathen, Cheung et al. 1998, Walton & Symes 1993).
Isradipine is a Ca2+-channel blocker used in the management of hypertension by producing peripheral vasodilation (Cheung et al. 1998, Walton & Symes 1993). Nicardipine is used in treatment of stable angina and mild to moderate hypertension (Sorkin & Clissold 1987). Nimodipine is mainly used in the control of blood pressure in patients with cerebral hemorrhage (vasospasm) (Li et al. 2015). Nisoldipine is used to treat chronic stable angina pectoris and mild to moderate essential hypertension (Friedel & Sorkin 1988).Nitrendipine is used to treat primary (essential) hypertension (Goa & Sorkin 1987, Santiago & Lopez 1990).
Phenylalkylamine Ca2+ channel blockers are relatively selective for myocardium, reduce myocardial oxygen demand and have minimal vasodilatory effects compared with dihydropyridines and therefore cause less reflex tachycardia, making it appealing for treatment of angina. The prototypical phenylalkylamine drug verapamil is used to treat high blood pressure, angina, supraventricular tachycardia and migraine headaches (Benjamin et al. 1988, Pedersen 1981, Vohra 1982, Sigurd & Hansen 1984, Markley 1991).
Benzothiazepine calcium channel blockers possess both cardiac depressant and vasodilator actions, therefore benzothiazepines are able to reduce arterial pressure without producing the same degree of reflex cardiac stimulation caused by dihydropyridines. The prototypical benzothiazepine diltiazem is used in the treatment of hypertension, angina pectoris and some types of arrhythmia (Chaffman & Borgden 1985, O'Connor et al. 1999). It is also used off-label as a preventive medication for migraine (Kim 1991).
Additional L-type calcium channel blockers of the dihydropyridine class all exhibit antihypertensive activity and are identified by the suffix "-dipine"; aranidipine, azelnidipine, barnidipine, dexniguldipine, efonidipine, lacidipine, lercanidipine, levamlodipine, mandipine and nivaldipine.
Where:
  Class IV antihypertensives = any of amlodipine, cilnidipine, clevidipine, diltiazem, felodipine, isradipine, nicardipine, nifedipine, nimodipine, nisoldipine, nitrendipine, verapamil, aranidipine, azelnidipine, barnidipine, benidipine, dexniguldipine, efonidipine, lacidipine, lercanidipine, levamlodipine, manidipine, nilvadipine
  amlodipine = amlodipine [Guide to Pharmacology:6981]
  cilnidipine = cilnidipine [Guide to Pharmacology:7767]
  clevidipine = clevidipine [Guide to Pharmacology:7468]
  diltiazem = diltiazem [Guide to Pharmacology:2298]
  felodipine = felodipine [Guide to Pharmacology:4190]
  isradipine = isradipine [Guide to Pharmacology:4488]
  nicardipine = nicardipine [Guide to Pharmacology:2559]
  nifedipine = nifedipine [Guide to Pharmacology:2514]
  nimodipine = nimodipine [Guide to Pharmacology:2523]
  nisoldipine = nisoldipine [Guide to Pharmacology:2524]
  nitrendipine = nitrendipine [Guide to Pharmacology:2334]
  verapamil = verapamil [Guide to Pharmacology:2406]
  aranidipine = aranidipine [Guide to Pharmacology:11744]
  azelnidipine = azelnidipine [PubChem Compound:65948]
  barnidipine = barnidipine [PubChem Compound:443869]
  benidipine = benidipine [Guide to Pharmacology:10159]
  dexniguldipine = dexniguldipine [Guide to Pharmacology:463]
  efonidipine = (-)-(R)-efonidipine [Guide to Pharmacology:2519]
  lacidipine = lacidipine [Guide to Pharmacology:11740]
  lercanidipine = lercanidipine [PubChem Compound:65866]
  levamlodipine = levamlodipine [PubChem Compound:9822750]
  manidipine = manidipine [Guide to Pharmacology:11739]
  nilvadipine = nilvadipine [Guide to Pharmacology:10160]
  LTCC multimer = complex of CACNG4,6,7,8, CACNB1,2, CACNA1C, CACNA2D2a:CACNA2D2d
  CACNG4,6,7,8 = any of CACNG4, CACNG6, CACNG7, CACNG8
  CACNB1,2 = any of CACNB1, CACNB2
  CACNA2D2a:CACNA2D2d = complex of CACNA2D2(1002-1150), CACNA2D2(19-1001)
  Class IV antihypertensives:LTCC multimer = complex of Class IV antihypertensives, LTCC multimer
References, PMID: 9916609, 3552592, 3297616, 10226758, 25966690, 2039020, 3327673, 6100818, 8458178, 1711448, 12011649, 1990741, 6749351, 2408259, 11136301, 3065058, 3891302, 3294021, 26056454, 19384089, 6428170, 19337538, 7030005
Leads to: step 2

Reaction 2: LTCC multimer transports Ca2+ from extracellular region to cytosol
Reaction: Ca2+ [extracellular region] -> Ca2+ [cytosol]
Catalyst: LTCC multimer [plasma membrane], voltage-gated calcium channel activity
Inhibitors (-): Class IV antihypertensives:LTCC multimer [plasma membrane]
Voltage-dependent L-type calcium channels (LTCCs) transport Ca2+ into excitable cells. Isoforms CACNA1C, D, F and S form long-lasting (L-type) inward Ca2+ currents (ICaL) and play an important role in excitation-contraction coupling in the heart. LTCCs are multisubunit complexes consisting of alpha-1, alpha-2/delta, beta and gamma subunits in a 1:1:1:1 ratio (Brust et al. 1993). The alpha-2 and delta subunits in these complexes are chains of differing length cleaved from the same gene product (CACNA2D), linked by a disulfide bond (Calderon-Rivera et al. 2012). Pore-forming alpha1 subunits are supported by the auxiliary alpha-2, delta and beta subunits which aid the membrane trafficking of the alpha1 subunit and modulate the kinetic properties of the channel (Klugbauer et al. 2003, Yang et al. 2011). The binding of various gamma subunits to alpha1 subunits may differentially modulate alpha1 subunit function in the heart (Yang et al. 2011). In heart pacemaker cells, phase 0 of the action potential depends upon LTCC-mediated Ca2+ current rather than the fast Na+ current. In cardiac pacemaker cells, phase 1 is due to the closure of LTCCs (and rapid efflux of K+). Specific subunits can form the LTCC in the heart are CACNA1C (pore-forming alpha subunit), CACNA2D2 (alpha-2:delta-2 subunit), CACNB1 and CANCNB2 (either of these beta subunits) and CACNG4, 6, 7 and 8 (any of these gamma subunits).
References, PMID: 22054663, 21127204, 8107964, 15000524

Reaction 3: AKAP9:KCNQ1 tetramer:KCNE dimer transports K+ from cytosol to extracellular region
Reaction: K+ [cytosol] -> K+ [extracellular region]
Catalyst: AKAP9:KCNQ1 tetramer:KCNE dimer [plasma membrane], delayed rectifier potassium channel activity
Two potassium currents, IKs and IKr, provide the principal repolarising currents in cardiac myocytes for the termination of action potentials. Potassium voltage-gated channel subfamily KQT member 1 (KCNQ1 aka Kv7.1) is the pore-forming alpha subunit of a complex also containing an ancillary protein from potassium voltage-gated channel subfamily E members (KCNE) that assemble as a beta subunit. The stoichiometry is believed to be 4 KCNQ1 subunits to 2 KCNE subunits (Plant et al. 2014). A-kinase anchor protein 9 (AKAP9) is an essential anchoring protein that binds to KCNQ1. Defects in KCNQ1 that disrupt this binding can result in type 1 long-QT syndrome (LQT1), a hereditary, potentially lethal arrhythmia syndrome (Chen et al. 2007). The AKAP9:KCNQ1:KCNE complex creates the slowly activating delayed rectifier cardiac potassium current IKs by the efflux of K+ from cardiac cells (Schroeder et al. 2000).
Where:
  AKAP9:KCNQ1 tetramer:KCNE dimer = complex of AKAP9, 2 KCNEs, 4 KCNQ1
  KCNEs = any of KCNE1, KCNE2, KCNE1L (KCNE5), KCNE3, KCNE4
References, PMID: 24591645, 18093912, 10646604

Members (15): AKAP9, CACNA1C, CACNA2D2, CACNB1, CACNB2, CACNG4, CACNG6, CACNG7, CACNG8, KCNE1, KCNE2, KCNE3, KCNE4, KCNE5, KCNQ1